Suppressive actions of regulatory T cells
Cas9-directed immune tolerance in humans—a model to evaluate regulatory T cells in gene therapy?. Dimitrios Laurin Wagner, et al. Gene Ther. 2021;28(9):549-559. PMC8455332, F1

Regulatory T cells (Treg) are activated following recognition of specific antigens presented by antigen-presenting cells. However, Treg cells also exert a suppressive function irrespective of their antigen-specificity termed as bystander suppression. The mechanism of actions underlying the suppressive function of Tregs can be direct or indirect. Treg cells present with very high basal expression of high affinity CD25, enabling privileged consumption of the IL-2 growth factor and thereby depriving and weakening surrounding conventional effector T cells (Teff) cells. Further, Treg cells mediate specific suppression by depleting peptide-MHC class II-molecule complexes matching their TCR from the surface of antigen-presenting cells via trans-endocytosis and subsequent degradation. As opposed to boosting Teff cells by co-stimulatory signals, Treg cells carry molecules, which were classified as co-inhibitory receptors: e.g., CTLA-4 has high affinity to CD80/CD86 and thereby outcompetes co-stimulatory signals via CD28. Further, Treg cells can disrupt pro-inflammatory mechanisms by eliminating effector cells. Direct cell contact with Treg cells can also be fatal for the respective target cell by induction of the Fas-mediated pathway of apoptosis through ligation by Fas-ligand. In addition, Treg cells use perforin/granzyme dependent cytotoxicity to kill target cells accompanied by adhesion via CD18. Treg cells can also induce suppressive properties in adjacent cells by secreting soluble factors thereby inducing an infectious tolerance. For instance, human Treg cells secrete latent TGFβ thereby promoting a suppressive milieu, as well as shedding of soluble TNFα receptor II, which can neutralize TNFα and prevents its pro-inflammatory signaling. Notably, Tregs can also modulate their environment by secretion of IL-10. IL-2, interleukin 2; CD25, IL-2 receptor α chain; MHC, major histocompatibility complex; TCR, T cell receptor; CTLA-4, cytotoxic T-lymphocyte-associated Protein 4; CD80/CD86, B7, B7-2 type I membrane protein; CD28, co-stimulatory receptor for CD80/86; CD18, Integrin β-2; TGFβ, transforming growth factor; TNFα, tumor necrosis factor; IL-10, interleukin 10.

Possible Homo sapiens genes, matched automatically to the figure's text: CTLA4, CD80, CD86, APC
Possible Mus musculus genes, matched automatically to the figure's text: Ctla4, Cd80, Cd86, Apc
